MNXR159264: 2-lysophosphatidylcholine O-acyl transferase (16:1(9Z)/18:3(6Z,9Z,12Z))

Reaction: 1-16:1(9Z)-2-lysophosphatidylcholine (MNXM1091650) + (6Z,9Z,12Z)-octadecatrienoyl-CoA (MNXM1104071) = Phosphatidylcholine(16:1(9Z)/18:3(6Z,9Z,12Z)) (MNXM1093739) + CoA (MNXM727276)
Not balanced or not checked.

The same reaction in each source database:
- BiGG LPCAT_HDE_GLNA_sn2_c (2-lysophosphatidylcholine O-acyl transferase (16:1(9Z)/18:3(6Z,9Z,12Z))): Coenzyme A + Phosphatidylcholine(16:1(9Z)/18:3(6Z,9Z,12Z)) = Gamma-linolenoyl-CoA + 1-16:1(9Z)-2-lysophosphatidylcholine
